Lysophospholipid acyltransferase (ALE1, YOR175C, UniProt Q08548); also called LPLAT, 1-acyl-sn-glycerol-3-phosphate acyltransferase, AGPAT, Lysophosphatidic acid acyltransferase, LPAAT, Lysophosphatidylcholine acyltransferase, LPCAT, Lysophosphatidylethanolamine acyltransferase, LPEAT

Organism: Saccharomyces cerevisiae S288C
EC: 2.3.1.23, 2.3.1.51, 2.3.1.n6, 2.3.1.n7
Location: Endoplasmic reticulum membrane; Multi-pass membrane protein. Microsome membrane; Multi-pass membrane protein
General function: Involved in 1-acylglycerol-3-phosphate O-acyltransferas
Specific function: Membrane-bound O-acyltransferase that mediates the incorporation of unsaturated acyl chains into the sn-2 position of phopholipids. Preferentially acylates lysophosphocholine, but also lysophosphoethanolamine and lysophosphatidylglycerol

Pathways
Cardiolipin Biosynthesis (PW002431); Cardiolipin Biosynthesis CL(10:0/10:0/10:0/28:0) (PW003484); Cardiolipin Biosynthesis CL(10:0/10:0/10:0/30:0) (PW003501); Cardiolipin Biosynthesis CL(10:0/10:0/12:0/26:0) (PW003502); Cardiolipin Biosynthesis CL(10:0/10:0/12:0/28:0) (PW003503); Glycerolipid metabolism (ec00561); Glycerophospholipid metabolism (ec00564)

Metabolites
Coenzyme A; Palmitic acid; Palmityl-CoA; oleoyl-CoA; DG(16:0/16:0/0:0); PA(16:0/0:0); PA(16:0/16:0); 1-oleyl-2-lyso-phosphatidate

References
PMID 9169874, PMID 8972579, PMID 10694878, PMID 11875433, PMID 14562095, PMID 15665377, PMID 16847258, PMID 17996202, PMID 17652094, PMID 17726007, PMID 17675291, PMID 17330950, PMID 17287358, PMID 17563356, PMID 18407956